Rims2 (MGI:MGI:2152972)
Organism: Mus musculus
Type: Gene Ontology causal activity model

Annotated activities:
- Rims2 acts causally upstream of or within calcium ion-regulated exocytosis of neurotransmitter (occurs in skeletal muscle tissue; occurs in motor neuron) [PMID 17124501]
- Rims2 acts causally upstream of or within insulin secretion [PMID 11598134, PMID 20674857]
- Rims2 acts causally upstream of or within regulation of exocytosis [PMID 20674857]
- Rims2 acts causally upstream of or within regulation of synaptic vesicle exocytosis [GO_REF:0000008]
- Rims2 acts causally upstream of or within neurotransmitter secretion [PMID 25730884]
- Rims2 acts causally upstream of or within calcium-ion regulated exocytosis [PMID 11056535]
- Rims2 acts causally upstream of or within adenylate cyclase-modulating G protein-coupled receptor signaling pathway [PMID 11598134]
- Rims2 acts causally upstream of or within regulation of membrane potential [PMID 20452978]
- Rims2 has protein binding; input Rab3d [PMID 12578829]
- Rims2 has protein binding; input Pnkd [PMID 25730884]
- Rims2 has protein binding; input Rapgef4 [PMID 12401793]
- Rims2 has protein binding; input Rab3c [PMID 12578829]
- Rims2 has protein binding; input Rab3b [PMID 12578829]
- Rims2 has protein binding; input Pclo [PMID 12401793]
- Rims2 has protein binding; input Rab8a [PMID 12578829]
- Rims2 has protein binding; input Rab3a [PMID 11056535]
- Rims2 has transmembrane transporter binding [PMID 20452978]